Pathway figure: Extrinsic (death receptor-mediated) and intrinsic (mitochondria-mediated) pathways that lead to apoptosis of HIV infected helper T cells
Paper: CD4+ T Cell Depletion in Human Immunodeficiency Virus (HIV) Infection: Role of Apoptosis. Michèle Février, et al. Viruses. 2011 May;3(5):586-612. PMC3185763, F1
Text mining of the figure suggests these Homo sapiens genes: CD4, FAS, CXCR4, FADD, BID, BAX

Caption: The extrinsic (death receptor-mediated) and intrinsic (mitochondria-mediated) pathways that lead to apoptosis of HIV infected helper T cells. The main HIV proteins (in red) implicated in CD4+ T cell death are the envelope glycoprotein gp120, the negative effector Nef, the transactivator of transcription (TAT) and the viral protein R (vpr). HIV gp120 uses CD4 on helper T cells and the chemokine receptors CCR5 or CXCR4 as coreceptors for virus cell entry and upregulates Fas-ligand (FASL) on these cells. Soluble Nef protein interacts directly with CXCR4 to induce cell apoptosis. Exogenous Nef protein directly stimulates TCR-CD3 complex and upregulates Fas/FasL expression on the cell surface while inhibiting the anti-apoptotic proteins Bcl-2 family. As endogenous Nef protein, Tat upregulates the Fas/FasL pathway and directly activates caspase 8. Tat and Vpr inhibit bcl-2 family while increasing mitochondria dysfunctions and cytochrome c release that promotes the formation of the apoptosome. HIV-1 Vpr also arrests cells in the G2 phase of the cell cycle. TCR: T cell receptor; CTL: cytotoxic T lymphocyte; FasL: Fas ligand; FADD: Fas-associated death domain; Caspase: cysteinyl aspartic acid-protease; BCL-2: B-cell lymphoma protein 2; BCL-X: BCL-2 like 1; Bax: BCL2 associated X protein; APAF: Apoptotic protease activating factor; PTPC : permeability transition pore complex.
